A drug

[Properties]
Formula: C20H21N3O
Exact mass: 319.1685
Mol weight: 319.40

[Efficacy]
Overactive bladder agent, Muscarinic acetylcholine receptor antagonist

[Targets]
CHRM1
CHRM3

[Pathways of the targets]
Neuroactive ligand-receptor interaction (hsa04080)
Cholinergic synapse (hsa04725)

[Metabolism]
Enzyme: CYP3A4, UGT1A4

[Class]
Neuropsychiatric agent
DG01491  Muscarinic cholinergic receptor antagonist
Metabolizing enzyme substrate
DG01633  CYP3A/CYP3A4 substrate
DG02913  CYP3A4 substrate
DG02924  UGT substrate
DG03182  UGT1A4 substrate

Name of this drug: Imidafenacin (JAN/INN)
KEGG drug D06273
Also called: Uritos (TN); Staybla (TN)

[Classification]
Anatomical Therapeutic Chemical (ATC) classification > G GENITO URINARY SYSTEM AND SEX HORMONES > G04 UROLOGICALS > G04B UROLOGICALS > G04BD Drugs for urinary frequency and incontinence > G04BD14 Imidafenacin
Therapeutic category of drugs in Japan > 2  Agents affecting individual organs > 25  Urogenital and anal organ agents > 259  Miscellaneous > 2590  Miscellaneous
Drug groups > Neuropsychiatric agent > DG01491  Muscarinic cholinergic receptor antagonist
Drug groups > Metabolizing enzyme substrate > DG01633  CYP3A/CYP3A4 substrate > DG02913  CYP3A4 substrate
Drug groups > Metabolizing enzyme substrate > DG02924  UGT substrate > DG03182  UGT1A4 substrate
Target-based classification of drugs > G Protein-coupled receptors > Rhodopsin family > Acetylcholine (muscarinic) > CHRM1
Target-based classification of drugs > G Protein-coupled receptors > Rhodopsin family > Acetylcholine (muscarinic) > CHRM3
New drug approvals in Japan [br08318.html] > Drugs with new active ingredients
New drug approvals in the USA, Europe and Japan [br08328.html] > Approval dates by FDA, EMA and PMDA
Drug metabolizing enzymes and transporters [br08309.html] > Drug metabolizing enzymes

[Comment]
Therapeutic category: 2590
ATC code: G04BD14
Product: D06273<JP>

[Cross-references]
CAS: 170105-16-5
PubChem: 47207931
LigandBox: D06273
